Category: Antley-Bixler Syndrome Phenotype
Organism: Homo sapiens
Source: DisGeNet, disease

Members (2):
FGFR2, POR